A KEGG ortholog group

## Functional classification
* KEGG Orthology (KO) > Brite Hierarchies > Protein families: genetic information processing > Transcription machinery
* Transcription machinery > Eukaryotic type > RNA polymerase II system > Mediator complex > Head

This ortholog is mediator of RNA polymerase II transcription subunit 20.
KEGG ortholog K13528
Symbol: MED20

## Genes in model organisms
* Homo sapiens (human): MED20
* Mus musculus (house mouse): Med20
* Drosophila melanogaster (fruit fly): MED20
* Caenorhabditis elegans (nematode): mdt-20
* Arabidopsis thaliana (thale cress): AT2G28020, AT2G28230, AT4G09070
* Rattus norvegicus (rat): Med20
* Danio rerio (zebrafish): med20
* Oryza sativa japonica (Japanese rice): 4347187

## References
* Marr MT 2nd et al. Coactivator cross-talk specifies transcriptional output. Genes Dev 20:1458-69 (2006) doi:10.1101/gad.1418806
